ARL6IP5: pathway-derived functional interactions
Reactome functional interaction network. Organism: Homo sapiens.

- ARL6IP5 inhibits (-) [inhibition] SLC1A1, SLC1A2, SLC1A3, SLC1A6, SLC1A7.